Organism: Corynebacterium efficiens (strain DSM 44549 / YS-314 / AJ 12310 / JCM 11189 / NBRC 100395)

Sub-pathway: riboflavin from 2-hydroxy-3-oxobutyl phosphate and 5-amino-6-(D-ribitylamino)uracil
Step 1 of 2: 6,7-dimethyl-8-ribityllumazine synthase, gene ribH (CE1713), UniProt Q8FT58, EC 2.5.1.78
  (2S)-2-hydroxy-3-oxobutyl phosphate + 5-amino-6-(D-ribitylamino)uracil = 6,7-dimethyl-8-(1-D-ribityl)lumazine + phosphate + 2 H2O + H(+) [RHEA:26152]
  Evidence for the pathway: by sequence model

Pathway: riboflavin biosynthesis (cofactor biosynthesis) in Corynebacterium efficiens (strain DSM 44549 / YS-314 / AJ 12310 / JCM 11189 / NBRC 100395).
